Target: MS4A12
Organism: Homo sapiens
Identifier: Q9NXJ0
Protein name: Membrane-spanning 4-domains subfamily A member 12

Regulation collected from pathway and interaction resources:
- TP73 (Tumor protein p73) regulates transcription of MS4A12 [HTRIdb; PMID 21245298]
- Binding partners, no direction known: MALL [HuRI, IntAct; PMID 25416956, 32296183]; PLLP [HuRI, IntAct; PMID 25416956, 32296183]

Intercellular roles and location: transmembrane